Caption: Acetyleno/carboxydotrophic reaction network. NiS-catalyzed reaction network starting from acetylene and carbon monoxide. Observed products are shown with their chemical formula and names; red dots indicate the observed 13C label from 13CO. Colored semi cycles signify the corresponding parts of the indicated carbon fixation pathways. (rAcCoA: reductive acetyl-CoA pathway; 3-HP/4-HB cycle: 3-hydroxpropinate/4-hydroxybutyrate cycle; rTCA: reductive tricarboxylic acid cycle; DC/4-HB cycle: dicarboxylate/4-hydroxbutyrate cycle; and 3-HP bicycle: 3-hydroxypropionate bicycle. Dotted arrows show observed interconversions between products of the co-radiating, linear pathways.
Paper: A Possible Primordial Acetyleno/Carboxydotrophic Core Metabolism. Jessica Sobotta, et al. Life (Basel). 2020 Apr;10(4):35. PMC7235995, F1
Pathway figure: Acetyleno/carboxydotrophic reaction network
